TRIM36
Organism: Homo sapiens
Identifier: Q9NQ86
Protein name: E3 ubiquitin-protein ligase TRIM36

Regulation collected from pathway and interaction resources:
- BIRC6+RPS27A complex activates TRIM36 [SIGNOR; PMID 34199813]
- BIRC6+UBA52 complex activates TRIM36 [SIGNOR; PMID 34199813]
- BIRC6+UBB complex activates TRIM36 [SIGNOR; PMID 34199813]
- BIRC6+UBC complex activates TRIM36 [SIGNOR; PMID 34199813]
- RPS27A+UBE2A complex activates TRIM36 [SIGNOR; PMID 34199813]
- RPS27A+UBE2B complex activates TRIM36 [SIGNOR; PMID 34199813]
- RPS27A+UBE2C complex activates TRIM36 [SIGNOR; PMID 34199813]
- RPS27A+UBE2D1 complex activates TRIM36 [SIGNOR; PMID 34199813]
- RPS27A+UBE2D2 complex activates TRIM36 [SIGNOR; PMID 34199813]
- RPS27A+UBE2D3 complex activates TRIM36 [SIGNOR; PMID 34199813]
- RPS27A+UBE2D4 complex activates TRIM36 [SIGNOR; PMID 34199813]
- RPS27A+UBE2E1 complex activates TRIM36 [SIGNOR; PMID 34199813]
- RPS27A+UBE2E2 complex activates TRIM36 [SIGNOR; PMID 34199813]
- RPS27A+UBE2E3 complex activates TRIM36 [SIGNOR; PMID 34199813]
- RPS27A+UBE2G1 complex activates TRIM36 [SIGNOR; PMID 34199813]
- RPS27A+UBE2G2 complex activates TRIM36 [SIGNOR; PMID 34199813]
- RPS27A+UBE2H complex activates TRIM36 [SIGNOR; PMID 34199813]
- RPS27A+UBE2I complex activates TRIM36 [SIGNOR; PMID 34199813]
- RPS27A+UBE2J1 complex activates TRIM36 [SIGNOR; PMID 34199813]
- RPS27A+UBE2J2 complex activates TRIM36 [SIGNOR; PMID 34199813]
- RPS27A+UBE2K complex activates TRIM36 [SIGNOR; PMID 34199813]
- RPS27A+UBE2L3 complex activates TRIM36 [SIGNOR; PMID 34199813]
- RPS27A+UBE2L5 complex activates TRIM36 [SIGNOR; PMID 34199813]
- RPS27A+UBE2L6 complex activates TRIM36 [SIGNOR; PMID 34199813]
- RPS27A+UBE2M complex activates TRIM36 [SIGNOR; PMID 34199813]
- RPS27A+UBE2N complex activates TRIM36 [SIGNOR; PMID 34199813]
- RPS27A+UBE2NL complex activates TRIM36 [SIGNOR; PMID 34199813]
- RPS27A+UBE2Q1 complex activates TRIM36 [SIGNOR; PMID 34199813]
- RPS27A+UBE2Q2 complex activates TRIM36 [SIGNOR; PMID 34199813]
- RPS27A+UBE2R2 complex activates TRIM36 [SIGNOR; PMID 34199813]
- RPS27A+UBE2S complex activates TRIM36 [SIGNOR; PMID 34199813]
- RPS27A+UBE2T complex activates TRIM36 [SIGNOR; PMID 34199813]
- RPS27A+UBE2U complex activates TRIM36 [SIGNOR; PMID 34199813]
- RPS27A+UBE2V1 complex activates TRIM36 [SIGNOR; PMID 34199813]
- RPS27A+UBE2V2 complex activates TRIM36 [SIGNOR; PMID 34199813]
- RPS27A+UBE2W complex activates TRIM36 [SIGNOR; PMID 34199813]
- RPS27A+UBE2Z complex activates TRIM36 [SIGNOR; PMID 34199813]
- UBA52+UBE2A complex activates TRIM36 [SIGNOR; PMID 34199813]
- UBA52+UBE2B complex activates TRIM36 [SIGNOR; PMID 34199813]
- UBA52+UBE2C complex activates TRIM36 [SIGNOR; PMID 34199813]
- UBA52+UBE2D1 complex activates TRIM36 [SIGNOR; PMID 34199813]
- UBA52+UBE2D2 complex activates TRIM36 [SIGNOR; PMID 34199813]
- UBA52+UBE2D3 complex activates TRIM36 [SIGNOR; PMID 34199813]
- UBA52+UBE2D4 complex activates TRIM36 [SIGNOR; PMID 34199813]
- UBA52+UBE2E1 complex activates TRIM36 [SIGNOR; PMID 34199813]
- UBA52+UBE2E2 complex activates TRIM36 [SIGNOR; PMID 34199813]
- UBA52+UBE2E3 complex activates TRIM36 [SIGNOR; PMID 34199813]
- UBA52+UBE2G1 complex activates TRIM36 [SIGNOR; PMID 34199813]
- UBA52+UBE2G2 complex activates TRIM36 [SIGNOR; PMID 34199813]
- UBA52+UBE2H complex activates TRIM36 [SIGNOR; PMID 34199813]
- UBA52+UBE2I complex activates TRIM36 [SIGNOR; PMID 34199813]
- UBA52+UBE2J1 complex activates TRIM36 [SIGNOR; PMID 34199813]
- UBA52+UBE2J2 complex activates TRIM36 [SIGNOR; PMID 34199813]
- UBA52+UBE2K complex activates TRIM36 [SIGNOR; PMID 34199813]
- UBA52+UBE2L3 complex activates TRIM36 [SIGNOR; PMID 34199813]
- UBA52+UBE2L5 complex activates TRIM36 [SIGNOR; PMID 34199813]
- UBA52+UBE2L6 complex activates TRIM36 [SIGNOR; PMID 34199813]
- UBA52+UBE2M complex activates TRIM36 [SIGNOR; PMID 34199813]
- UBA52+UBE2N complex activates TRIM36 [SIGNOR; PMID 34199813]
- UBA52+UBE2NL complex activates TRIM36 [SIGNOR; PMID 34199813]
- UBA52+UBE2Q1 complex activates TRIM36 [SIGNOR; PMID 34199813]
- UBA52+UBE2Q2 complex activates TRIM36 [SIGNOR; PMID 34199813]
- UBA52+UBE2R2 complex activates TRIM36 [SIGNOR; PMID 34199813]
- UBA52+UBE2S complex activates TRIM36 [SIGNOR; PMID 34199813]
- UBA52+UBE2T complex activates TRIM36 [SIGNOR; PMID 34199813]
- UBA52+UBE2U complex activates TRIM36 [SIGNOR; PMID 34199813]
- UBA52+UBE2V1 complex activates TRIM36 [SIGNOR; PMID 34199813]
- UBA52+UBE2V2 complex activates TRIM36 [SIGNOR; PMID 34199813]
- UBA52+UBE2W complex activates TRIM36 [SIGNOR; PMID 34199813]
- UBA52+UBE2Z complex activates TRIM36 [SIGNOR; PMID 34199813]
- UBB+UBE2A complex activates TRIM36 [SIGNOR; PMID 34199813]
- UBB+UBE2B complex activates TRIM36 [SIGNOR; PMID 34199813]
- UBB+UBE2C complex activates TRIM36 [SIGNOR; PMID 34199813]
- UBB+UBE2D1 complex activates TRIM36 [SIGNOR; PMID 34199813]
- UBB+UBE2D2 complex activates TRIM36 [SIGNOR; PMID 34199813]
- UBB+UBE2D3 complex activates TRIM36 [SIGNOR; PMID 34199813]
- UBB+UBE2D4 complex activates TRIM36 [SIGNOR; PMID 34199813]
- UBB+UBE2E1 complex activates TRIM36 [SIGNOR; PMID 34199813]
- UBB+UBE2E2 complex activates TRIM36 [SIGNOR; PMID 34199813]
- UBB+UBE2E3 complex activates TRIM36 [SIGNOR; PMID 34199813]
- UBB+UBE2G1 complex activates TRIM36 [SIGNOR; PMID 34199813]
- UBB+UBE2G2 complex activates TRIM36 [SIGNOR; PMID 34199813]
- UBB+UBE2H complex activates TRIM36 [SIGNOR; PMID 34199813]
- UBB+UBE2I complex activates TRIM36 [SIGNOR; PMID 34199813]
- UBB+UBE2J1 complex activates TRIM36 [SIGNOR; PMID 34199813]
- UBB+UBE2J2 complex activates TRIM36 [SIGNOR; PMID 34199813]
- UBB+UBE2K complex activates TRIM36 [SIGNOR; PMID 34199813]
- UBB+UBE2L3 complex activates TRIM36 [SIGNOR; PMID 34199813]
- UBB+UBE2L5 complex activates TRIM36 [SIGNOR; PMID 34199813]
- UBB+UBE2L6 complex activates TRIM36 [SIGNOR; PMID 34199813]
- UBB+UBE2M complex activates TRIM36 [SIGNOR; PMID 34199813]
- UBB+UBE2N complex activates TRIM36 [SIGNOR; PMID 34199813]
- UBB+UBE2NL complex activates TRIM36 [SIGNOR; PMID 34199813]
- UBB+UBE2Q1 complex activates TRIM36 [SIGNOR; PMID 34199813]
- UBB+UBE2Q2 complex activates TRIM36 [SIGNOR; PMID 34199813]
- UBB+UBE2R2 complex activates TRIM36 [SIGNOR; PMID 34199813]
- UBB+UBE2S complex activates TRIM36 [SIGNOR; PMID 34199813]
- UBB+UBE2T complex activates TRIM36 [SIGNOR; PMID 34199813]
- UBB+UBE2U complex activates TRIM36 [SIGNOR; PMID 34199813]
- UBB+UBE2V1 complex activates TRIM36 [SIGNOR; PMID 34199813]
- UBB+UBE2V2 complex activates TRIM36 [SIGNOR; PMID 34199813]
- UBB+UBE2W complex activates TRIM36 [SIGNOR; PMID 34199813]
- UBB+UBE2Z complex activates TRIM36 [SIGNOR; PMID 34199813]
- UBC+UBE2A complex activates TRIM36 [SIGNOR; PMID 34199813]
- UBC+UBE2B complex activates TRIM36 [SIGNOR; PMID 34199813]
- UBC+UBE2C complex activates TRIM36 [SIGNOR; PMID 34199813]
- UBC+UBE2D1 complex activates TRIM36 [SIGNOR; PMID 34199813]
- UBC+UBE2D2 complex activates TRIM36 [SIGNOR; PMID 34199813]
- UBC+UBE2D3 complex activates TRIM36 [SIGNOR; PMID 34199813]
- UBC+UBE2D4 complex activates TRIM36 [SIGNOR; PMID 34199813]
- UBC+UBE2E1 complex activates TRIM36 [SIGNOR; PMID 34199813]
- UBC+UBE2E2 complex activates TRIM36 [SIGNOR; PMID 34199813]
- UBC+UBE2E3 complex activates TRIM36 [SIGNOR; PMID 34199813]
- UBC+UBE2G1 complex activates TRIM36 [SIGNOR; PMID 34199813]
- UBC+UBE2G2 complex activates TRIM36 [SIGNOR; PMID 34199813]
- UBC+UBE2H complex activates TRIM36 [SIGNOR; PMID 34199813]
- UBC+UBE2I complex activates TRIM36 [SIGNOR; PMID 34199813]
- UBC+UBE2J1 complex activates TRIM36 [SIGNOR; PMID 34199813]
- UBC+UBE2J2 complex activates TRIM36 [SIGNOR; PMID 34199813]
- UBC+UBE2K complex activates TRIM36 [SIGNOR; PMID 34199813]
- UBC+UBE2L3 complex activates TRIM36 [SIGNOR; PMID 34199813]
- UBC+UBE2L5 complex activates TRIM36 [SIGNOR; PMID 34199813]
- UBC+UBE2L6 complex activates TRIM36 [SIGNOR; PMID 34199813]
- UBC+UBE2M complex activates TRIM36 [SIGNOR; PMID 34199813]
- UBC+UBE2N complex activates TRIM36 [SIGNOR; PMID 34199813]
- UBC+UBE2NL complex activates TRIM36 [SIGNOR; PMID 34199813]
- UBC+UBE2Q1 complex activates TRIM36 [SIGNOR; PMID 34199813]
- UBC+UBE2Q2 complex activates TRIM36 [SIGNOR; PMID 34199813]
- UBC+UBE2R2 complex activates TRIM36 [SIGNOR; PMID 34199813]
- UBC+UBE2S complex activates TRIM36 [SIGNOR; PMID 34199813]
- UBC+UBE2T complex activates TRIM36 [SIGNOR; PMID 34199813]
- UBC+UBE2U complex activates TRIM36 [SIGNOR; PMID 34199813]
- UBC+UBE2V1 complex activates TRIM36 [SIGNOR; PMID 34199813]
- UBC+UBE2V2 complex activates TRIM36 [SIGNOR; PMID 34199813]
- UBC+UBE2W complex activates TRIM36 [SIGNOR; PMID 34199813]
- UBC+UBE2Z complex activates TRIM36 [SIGNOR; PMID 34199813]
- Signalling regulators without a cited paper, each activates TRIM36: EPHA3, NPR2 [Wang]
- Binding partners, no direction known: GLRX3 [HuRI, IntAct; PMID 25416956, 32296183]

Intercellular roles and location: intracellular